NDUFS8: pathway-derived functional interactions
Reactome functional interaction network. Organism: Homo sapiens.

- NDUFS8 is acted on by [activation] COQ10A, COQ10B, DMAC1, DMAC2, HSCB, HSPA9, LYRM2, NDUFAF8, PYURF.
- NDUFS8 is functionally linked, without direction, to [same complex, shared input] ACAD9, COA1, ECSIT, MT-ND1, MT-ND2, MT-ND3, MT-ND4, MT-ND5, MT-ND6, NDUFA1, NDUFA10, NDUFA11, NDUFA12, NDUFA13, NDUFA2, NDUFA3, NDUFA5, NDUFA6, NDUFA7, NDUFA8, NDUFA9, NDUFAB1, NDUFAF1, NDUFAF2, NDUFAF3, NDUFAF4, NDUFAF5, NDUFAF6, NDUFAF7, NDUFB1, NDUFB10, NDUFB11, NDUFB2, NDUFB3, NDUFB4, NDUFB5, NDUFB6, NDUFB7, NDUFB8, NDUFB9, NDUFC1, NDUFC2, NDUFS1, NDUFS2, NDUFS3, NDUFS4, NDUFS5, NDUFS6, NDUFS7, NDUFV1, NDUFV2, NDUFV3, TIMMDC1, TMEM126B, TMEM186.
- NDUFS8 is functionally linked, without direction, to [shared input] NUBPL.